RHEA:37363: heme oxygenase (staphylobilin-producing)

Enzyme classification: EC 1.14.99.48, heme oxygenase (staphylobilin-producing)
Equation: heme b + 5 AH2 + 4 O2 + 2 H(+) = beta-staphylobilin + Fe(2+) + formaldehyde + 5 A + 4 H2O
Participants:
- heme b [ferroheme b(2−)]: CHEBI:60344; formula C34H30FeN4O4, charge -2; SMILES C=CC1=C(C)C2=Cc3c(C=C)c(C)c4n3[Fe-2]35n6c(c(C)c(CCC(=O)[O-])c6=CC6=[N+]3C(=C4)C(C)=C6CCC(=O)[O-])=CC1=[N+]25
- 5 x AH2 [hydrogen donor]: CHEBI:17499; formula H2R, charge 0; SMILES [H]*[H]
- 4 x O2 [dioxygen]: CHEBI:15379; formula O2, charge 0; SMILES O=O
- 2 x H(+) [hydron]: CHEBI:15378; formula H, charge 1; SMILES [H+]
- beta-staphylobilin [15-oxo-β-bilirubin(2−)]: CHEBI:74362; formula C33H32N4O7, charge -2; SMILES C=CC1=C(C)/C(=C/c2[nH]c(C(=O)c3[nH]c(/C=C4\NC(=O)C(C)=C4CCC(=O)[O-])c(CCC(=O)[O-])c3C)c(C)c2C=C)NC1=O
- Fe(2+) [iron(2+)]: CHEBI:29033; formula Fe, charge 2; SMILES [Fe+2]
- formaldehyde: CHEBI:16842; formula CH2O, charge 0; SMILES C=O
- 5 x A [hydrogen acceptor]: CHEBI:13193; formula R, charge 0; SMILES *
- 4 x H2O [water]: CHEBI:15377; formula H2O, charge 0; SMILES O
Reaction SMILES (left to right): C=CC1=C(C)/C2=C/C3=C(C=C)C(C)=C4/C=C5/C(C)=C(CCC(=O)[O-])C6=[N+]5[Fe-2]5(N43)N3C(=C6)C(CCC(=O)[O-])=C(C)/C3=C/C1=[N+]25.[H]*[H].[H]*[H].[H]*[H].[H]*[H].[H]*[H].O=O.O=O.O=O.O=O.[H+].[H+]>>C=CC1=C(/C=C2\NC(=O)C(C=C)=C2C)NC(C(=O)C2=C(C)C(CCC(=O)[O-])=C(/C=C3\NC(=O)C(C)=C3CCC(=O)[O-])N2)=C1C.[Fe+2].[H]C([H])=O.*.*.*.*.*.[H]O[H].[H]O[H].[H]O[H].[H]O[H]
Status: approved, chemically balanced.
Cross-references: MetaCyc RXN-14697; KEGG R10510

Enzymes curated in Swiss-Prot (25 proteins, 16 organisms):
- Staphylococcus aureus (strain N315): isdG, Heme oxygenase (staphylobilin-producing) 1 (Q7A649; by sequence model); isdI, Heme oxygenase (staphylobilin-producing) 2 (Q7A827; experimental; PMID:20180905)
- Staphylococcus aureus (strain NCTC 8325 / PS 47): isdG, Heme oxygenase (staphylobilin-producing) 1 (Q2FZE2; experimental; PMID:14570922); isdI, Heme oxygenase (staphylobilin-producing) 2 (Q2G1J2; experimental; PMID:14570922)
- Staphylococcus aureus (strain COL): isdG, Heme oxygenase (staphylobilin-producing) 1 (Q5HGU8; by sequence model); isdI, Heme oxygenase (staphylobilin-producing) 2 (Q5HJK5; by sequence model)
- Staphylococcus aureus (strain MRSA252): isdG, Heme oxygenase (staphylobilin-producing) 1 (Q6GHV0; by sequence model); isdI, Heme oxygenase (staphylobilin-producing) 2 (Q6GKE0; by sequence model)
- Staphylococcus aureus (strain MSSA476): isdG, Heme oxygenase (staphylobilin-producing) 1 (Q6GA79; by sequence model); isdI, Heme oxygenase (staphylobilin-producing) 2 (Q6GCW1; by sequence model)
- Staphylococcus aureus (strain MW2): isdI, Heme oxygenase (staphylobilin-producing) 2 (Q7A1Y8; by sequence model); isdG, Heme oxygenase (staphylobilin-producing) 1 (Q8NX62; by sequence model)
- Staphylococcus aureus (strain Mu3 / ATCC 700698): isdI, Heme oxygenase (staphylobilin-producing) (A7WXE5; by sequence model)
- Staphylococcus aureus (strain Mu50 / ATCC 700699): isdG, Heme oxygenase (staphylobilin-producing) 1 (Q99UW8; by sequence model); isdI, Heme oxygenase (staphylobilin-producing) 2 (Q99X56; by sequence model)
- Staphylococcus aureus (strain Newman): isdI, Heme oxygenase (staphylobilin-producing) 2 (A6QDF1; by sequence model); isdG, Heme oxygenase (staphylobilin-producing) 1 (A6QG37; by sequence model)
- Staphylococcus aureus (strain USA300 / TCH1516): isdG, Heme oxygenase (staphylobilin-producing) (A8Z1R5; by sequence model)
- Staphylococcus aureus (strain USA300): isdG, Heme oxygenase (staphylobilin-producing) 1 (Q2FHU5; by sequence model); isdI, Heme oxygenase (staphylobilin-producing) 2 (Q2FK96; by sequence model)
- Staphylococcus aureus (strain bovine RF122 / ET3-1): isdG, Heme oxygenase (staphylobilin-producing) (Q2YX89; by sequence model)
- Staphylococcus epidermidis (strain ATCC 12228 / FDA PCI 1200): isdG, Heme oxygenase (staphylobilin-producing) (Q8CRK4; by sequence model)
- Staphylococcus epidermidis (strain ATCC 35984 / DSM 28319 / BCRC 17069 / CCUG 31568 / BM 3577 / RP62A): isdG, Heme oxygenase (staphylobilin-producing) (Q5HM56; by sequence model)
- Staphylococcus haemolyticus (strain JCSC1435): isdG, Heme oxygenase (staphylobilin-producing) (Q4L849; by sequence model)
- Staphylococcus saprophyticus subsp. saprophyticus (strain ATCC 15305 / DSM 20229 / NCIMB 8711 / NCTC 7292 / S-41): isdG, Heme oxygenase (staphylobilin-producing) (Q49ZB8; by sequence model)

Literature: PMID:23600533, PMID:20180905
